EC 4.1.99.12: 3,4-dihydroxy-2-butanone-4-phosphate synthase (BRENDA) (part 1 of 2)
Reaction: D-ribulose 5-phosphate = formate + L-3,4-dihydroxybutan-2-one 4-phosphate
Class: Lyases > Carbon-carbon lyases > Other carbon-carbon lyases
Synonyms: 3,4-dihydroxy 2-butanone-4-phosphate synthase, 3,4-dihydroxy-2-butanone 4-phosphate synthase, 3,4-dihydroxy-2-butanone-4-phosphate synthase, AtRIBA1, AtRIBA2, DBPS, DHBP synthase, DHBPS, DHBPS/GCHII, dihydroxybutanone phosphate synthase, L-3,4-dihydroxy-2-butanone 4-phosphate synthase, L-3,4-dihydroxy-2-butanone-4-phosphate synthase, More, Mtb-DHBPS, Mtb-ribA2, NbRibA, Rib3, RibA, ribA2, ribB, Sp0176
BRENDA pathways: flavin biosynthesis
KEGG pathways: Biosynthesis of secondary metabolites; Riboflavin metabolism
MetaCyc pathways: flavin biosynthesis I (bacteria and plants); flavin biosynthesis II (archaea); flavin biosynthesis III (fungi)

Protein in Methanocaldococcus jannaschii: studied in [Steinbacher 2004, Kelly 2001]; orf MJ0055 [Fischer 2002]; ribB (Q60364) [Steinbacher 2003]
Reaction and mechanism in Methanocaldococcus jannaschii: D-ribulose 5-phosphate = formate + L-3,4-dihydroxybutan-2-one 4-phosphate (active site architecture) [Steinbacher 2004]; D-ribulose 5-phosphate = formate + L-3,4-dihydroxybutan-2-one 4-phosphate (reaction mechanism involving intramolecular skeletal rearrangement, a cluster of charged amino acid residues comprising Arg25, Glu26 and Glu28, Asp21 and Asp30 is essential for catalytic activity, as well as His164 and Glu185) [Fischer 2002]; D-ribulose 5-phosphate = formate + L-3,4-dihydroxybutan-2-one 4-phosphate (active site and reaction mechanism, structure-function relationship, structural coordination spheres are important, residues of the first coordination sphere involved in metal binding are indispensable for catalytic activity, Glu185 is essential for catalytic activity) [Steinbacher 2003]
Natural substrates and products in Methanocaldococcus jannaschii: D-ribulose 5-phosphate -> formate + L-3,4-dihydroxy-2-butanone-4-phosphate (DHBPS supplies the building blocks for the assembly of the xylene ring of the vitamin B2, riboflavin, all eight C atoms of the xylene moiety are derived from the product of the enzyme) [Steinbacher 2004]; D-ribulose 5-phosphate -> formate + L-3,4-dihydroxy-2-butanone-4-phosphate [Fischer 2002]; D-ribulose 5-phosphate -> formate + L-3,4-dihydroxy-2-butanone-4-phosphate (step in the biosynthesis of riboflavin, vitamin B2, ribulose 5-phosphate is converted into 3,4-dihydroxy-2-butanone 4-phosphate while its C4 atom is released as formate in a sequence of metal-dependent reactions) [Steinbacher 2003]; D-ribulose 5-phosphate -> formate + L-3,4-dihydroxy-2-butanone-4-phosphate (the enzyme is involved in the pathway of riboflavin biosynthesis) [Kelly 2001]
Substrates and products in Methanocaldococcus jannaschii: D-ribulose 5-phosphate -> formate + L-3,4-dihydroxy-2-butanone-4-phosphate (substrate binding structure involving a dimetal center, overview; product: the enzyme converts ribulose 5-phosphate into 3,4-dihydroxy-2-butanone 4-phosphate, while its C4 atom is released as formate) [Steinbacher 2004]; D-ribulose 5-phosphate -> formate + L-3,4-dihydroxy-2-butanone-4-phosphate (the reaction involves an intramolecular skeletal rearrangement, NMR study) [Fischer 2002]; D-ribulose 5-phosphate -> formate + L-3,4-dihydroxy-2-butanone-4-phosphate (a dimetal center is involved in substrate binding, structure-function relationship, overview) [Steinbacher 2003]; D-ribulose 5-phosphate -> formate + L-3,4-dihydroxy-2-butanone-4-phosphate [Kelly 2001]
Metals and ions in Methanocaldococcus jannaschii: Ca2+ (Ca2+ binding requires the binding of the substrate, binding involves Glu204, Glu97, and Asn207) [Steinbacher 2004]; substrate binding structure involving a dimetal center, overview [Steinbacher 2004]; Zn2+ (bound at His164, binding involves His206, Glu132, and Glu128) [Steinbacher 2004]; Mg2+ [Fischer 2002]; Ca2+ (binding structure, overview) [Steinbacher 2003]; Mg2+ (binding structure, overview) [Steinbacher 2003]; the enzyme depends on divalent metal ions, a dimetal center is involved in substrate binding [Steinbacher 2003]; Zn2+ (binding structure, overview) [Steinbacher 2003]
Specific activity in Methanocaldococcus jannaschii: 0.174 µmol/min/mg (purified enzyme) [Fischer 2002]
Variants in Methanocaldococcus jannaschii: H147S (site-directed mutagenesis, the mutant shows about 10% of wild-type enzyme activity, crystal structure determination with bound substrate) [Steinbacher 2004]; D21E (site-directed mutagenesis, inactive mutant) [Fischer 2002]; D21N (site-directed mutagenesis, inactive mutant) [Fischer 2002]; D30E (site-directed mutagenesis, inactive mutant) [Fischer 2002]; E185D (site-directed mutagenesis, inactive mutant) [Fischer 2002]; E26D (site-directed mutagenesis, inactive mutant) [Fischer 2002]; E26Q (site-directed mutagenesis, inactive mutant) [Fischer 2002]; E28D (site-directed mutagenesis, inactive mutant) [Fischer 2002]; H164N (site-directed mutagenesis, inactive mutant) [Fischer 2002]; E185X (site-directed mutagenesis, inactive mutant) [Steinbacher 2003]; H147S (site-directed mutagenesis, the mutant enzyme shows about 10% of the wild-type enzyme activity) [Steinbacher 2003]
Subunits in Methanocaldococcus jannaschii: dimer (enzyme mutant H147S, crystal structure) [Steinbacher 2004]; dimer (2 * 25799, recombinant enzyme, mass spectrometry and SDS-PAGE) [Fischer 2002]; structure-function relationship, overview [Steinbacher 2003]; dimer (three-dimensional structure, structure-activity relationship study using NMR spectroscopy, residue-specific isotope labeling, and protein deuteration strategies, solution structure, overview) [Kelly 2001]
Molecular weight in Methanocaldococcus jannaschii: 25799 Da (2 * 25799, recombinant enzyme, mass spectrometry and SDS-PAGE) [Fischer 2002]; 51600 Da (recombinant enzyme, analytical ultrafiltration) [Fischer 2002]; 47000 Da [Kelly 2001]
pH optimum in Methanocaldococcus jannaschii: 7.5-7.7 (assay at) [Fischer 2002]
Temperature optimum in Methanocaldococcus jannaschii: 37 °C (assay at) [Fischer 2002]
Crystal structure in Methanocaldococcus jannaschii: purified enzyme mutant H147S in complex with substrate ribulose 5-phosphate, monoclinic crystal form, X-ray diffraction structure determination and analysis at 1.55-1.7 A resolution [Steinbacher 2004]
Cloning in Methanocaldococcus jannaschii: DNA and amino acid sequence determination and analysis, expression of wild-type and mutant enzymes in Escherichia coli strains XL-1 Blue and M15 [Fischer 2002]; expression in Escherichia coli [Kelly 2001]
Purification in Methanocaldococcus jannaschii: recombinant wild-type and mutant enzymes from Escherichia coli by hydrophobic interaction and hydroxyapatite chromatography, and ultrafiltration [Fischer 2002]
Names used in Methanocaldococcus jannaschii: 3,4-dihydroxy-2-butanone 4-phosphate synthase [Steinbacher 2004, Steinbacher 2003]; DHBPS [Steinbacher 2004, Kelly 2001]; DBPS [Steinbacher 2003]

Protein in Escherichia coli: studied in [Picollelli 2000, Goetze 1998, Isarankura-Na-Ayudhya 2009]; gene ribB [Richter 1999]; ribB (P0A7J0) [Kelly 2001, Liao 2001, Xu 2015]
Reaction and mechanism in Escherichia coli: D-ribulose 5-phosphate = formate + L-3,4-dihydroxybutan-2-one 4-phosphate (catalytic mechanism) [Richter 1999]; D-ribulose 5-phosphate = formate + L-3,4-dihydroxybutan-2-one 4-phosphate (reaction mechanism) [Goetze 1998]; D-ribulose 5-phosphate = formate + L-3,4-dihydroxybutan-2-one 4-phosphate (catalytic reaction mechanism, substrate recognition and active site structure, active site consists of three glutamates, two aspartates, two histidines, and a cysteine which may provide the means for general acid and base catalysis and for coordinating the Mg2+ cofactor within the active site) [Liao 2001]
Natural substrates and products in Escherichia coli: D-ribulose 5-phosphate -> formate + L-3,4-dihydroxy-2-butanone-4-phosphate (step in biosynthesis of vitamin B2, riboflavin) [Picollelli 2000]; D-ribulose 5-phosphate -> formate + L-3,4-dihydroxy-2-butanone-4-phosphate (the enzyme is involved in the pathway of riboflavin biosynthesis) [Richter 1999, Kelly 2001]; D-ribulose 5-phosphate -> formate + L-3,4-dihydroxy-2-butanone-4-phosphate (the enzyme is important in riboflavin biosynthesis, overview) [Goetze 1998]; D-ribulose 5-phosphate -> formate + L-3,4-dihydroxy-2-butanone-4-phosphate (the enzyme is involved in the pathway of riboflavin biosynthesis, overview) [Liao 2001]; D-ribulose 5-phosphate -> formate + L-3,4-dihydroxybutan-2-one 4-phosphate [Xu 2015]
Substrates and products in Escherichia coli: D-ribulose 5-phosphate -> formate + L-3,4-dihydroxy-2-butanone-4-phosphate [Picollelli 2000, Richter 1999, Goetze 1998, Kelly 2001, Liao 2001]
Metals and ions in Escherichia coli: Mg2+ (required, cannot be substituted by Ca2+, KM: 0.99 mM) [Picollelli 2000]; Mg2+ (required) [Richter 1999]; Mg2+ (required for activity) [Goetze 1998, Liao 2001]
Specific activity in Escherichia coli: development of a spectrophotometric/colorimetric assay method, overview [Picollelli 2000]; 0.152 µmol/min/mg (purified recombinant enzyme) [Richter 1999]
Function in Escherichia coli: physiological function (the enzyme is involved in riboflavin biosynthesis. Up-regulation of DHBP synthase is evidenced as one of the first line strategies to cope with imbalance of energy production and vital adaptation) [Isarankura-Na-Ayudhya 2009]; physiological function (3,4-dihydroxy-2-butanone 4-phosphate (DHBP) and GTP are the precursors for riboflavin biosynthesis) [Xu 2015]
Expression in Escherichia coli: up-regulated (increase of 3,4-dihydroxy-2-butanone 4-phosphate synthase upon exposure to Cd2+) [Isarankura-Na-Ayudhya 2009]
Variants in Escherichia coli: engineering of Escherichia coli for increased riboflavin production: overexpression of gene ribB to increase the flux from ribulose 5-phosphate to 3,4-dihydroxybutan-2-one 4-phosphate. Then ndk and gmk genes are overexpressed to enhance GTP supply. Subsequently, a R419L mutation is introduced into purA to reduce the flux from IMP to AMP. Co-overexpression of mutant purF and prs genes further increased riboflavin production. The final strain RF18S produces 387.6 mg riboflavin per liter with a yield of 44.8 mg riboflavin per gram glucose in shake-flask fermentations. The final titer and yield are 72.2% and 55.6%. Mutant strain and method evaluation, overview [Xu 2015]
Subunits in Escherichia coli: x * 23177, mass spectrometry [Picollelli 2000]; dimer (2 * 23000, SDS-PAGE, hydrodynamic analysis, NMR structure study, 2 * 23351, mass spectrometry) [Richter 1999]; hydrodynamic analysis, NMR structure study, isotope labeling, the homodimeric protein obeys strict C2 symmetry, overview [Richter 1999]; dimer (three-dimensional structure, structure-activity relationship study using NMR spectroscopy, residue-specific isotope labeling, and protein deuteration strategies, solution structure, overview) [Kelly 2001]; structure determination and analysis of functions of single residues, overview, dimer interface structure, localization of the active site, sequence and structure comparison [Liao 2001]
Molecular weight in Escherichia coli: 23177 Da (x * 23177, mass spectrometry) [Picollelli 2000]; 23000 Da (2 * 23000, SDS-PAGE, hydrodynamic analysis, NMR structure study, 2 * 23351, mass spectrometry) [Richter 1999]; 23351 Da (2 * 23000, SDS-PAGE, hydrodynamic analysis, NMR structure study, 2 * 23351, mass spectrometry) [Richter 1999]; 44800 Da (recombinant enzyme, analytical ultracentrifugation at 37°C) [Richter 1999]; 46300 Da (recombinant enzyme, hydrodynamic analysis, NMR structure study, analytical ultracentrifugation at 4°C, overview) [Richter 1999]; 47000 Da [Kelly 2001]; 27860 Da (mass spectrometry) [Isarankura-Na-Ayudhya 2009]
pH optimum in Escherichia coli: 7.5 (assay at) [Picollelli 2000]; 7.8 (assay at) [Goetze 1998]
Temperature optimum in Escherichia coli: 25 °C (assay at) [Picollelli 2000, Goetze 1998]
pI in Escherichia coli: 4.8 (calculated from sequence) [Isarankura-Na-Ayudhya 2009]
Crystal structure in Escherichia coli: purified recombinant enzyme, hanging drop vapour diffusion method at room temperature, 4-5 days, 0.0022 ml of protein solution containing 24 mg/ml protein in 50 mM Tris-HCl pH 7.5, is mixed with 0.0007 ml of precipitating well solution containing 3 M CsCl, 3 M Cs-formate, 20 mM Bis-Tris-propane-NaOH, pH 6.9, or 6 M sodium formate, 25 mM HEPES-NaOH, pH 7.0, labeling with 1.5 mM Au(CN)2, X-ray diffraction structure determination and analysis at 1.4-2.4 A resolution, multiwavelength anomalous diffraction [Liao 2001]
Cloning in Escherichia coli: subcloning in strain DH5alpha, expression in strain BL21(DE3) [Picollelli 2000]; gene ribB, DNA determination and analysis, overexpression in strain M15 [Richter 1999]; gene ribB, overexpression in Escherichia coli wild-type strain RF01 [Xu 2015]
Purification in Escherichia coli: recombinant enzyme from strain Bl21(DE3) by hydrophobic interaction and anion exchange chromatography, and ultrafiltration [Picollelli 2000]; recombinant enzyme from strain M15 by anion exchange chromatography and gel filtration [Richter 1999]
Application in Escherichia coli: drug development (the enzyme is a target in antimicrobial inhibitor development, structure-based inhibitor design) [Picollelli 2000]; drug development (the enzyme is an attractive target for antibiotics, design of mechanism-based inhibitors) [Kelly 2001]
Names used in Escherichia coli: 3,4-dihydroxy-2-butanone 4-phosphate synthase [Richter 1999, Goetze 1998, Liao 2001, Isarankura-Na-Ayudhya 2009]; DHBPS [Kelly 2001]; DHBP synthase [Isarankura-Na-Ayudhya 2009, Xu 2015]; ribB [Xu 2015]

Protein in Streptococcus pneumoniae: ribAB (A0A0H2UN41) (gene Sp0176) [Li 2013]
Natural substrates and products in Streptococcus pneumoniae: D-ribulose 5-phosphate -> formate + L-3,4-dihydroxybutan-2-one 4-phosphate [Li 2013]
Metals and ions in Streptococcus pneumoniae: Co2+ (activates) [Li 2013]; Fe3+ (the enzyme shows activity in the presence of the trivalent metal ion, Fe3+) [Li 2013]; Mg2+ (required, best physiological metal activator, the divalent metal ion, Mg2+ plays a crucial role for acid/base catalysis) [Li 2013]; Mn2+ (activates) [Li 2013]; no activity with Cu2+ [Li 2013]; Ni2+ (activates) [Li 2013]; Pb2+ (activates) [Li 2013]; Zn2+ (activates) [Li 2013]
KM in Streptococcus pneumoniae: 0.181 mM for D-ribulose 5-phosphate (pH 7.5, 37°C) [Li 2013]
Specific activity in Streptococcus pneumoniae: 0.109 µmol/min/mg (substrate D-ribulose 5-phosphate, pH 7.5, 37°C) [Li 2013]
Function in Streptococcus pneumoniae: metabolism (3,4-dihydroxy-2-butanone-4-phosphate synthase is one of the key enzymes in the biosynthesis of riboflavin) [Li 2013]; the two key enzymes of the riboflavin biosynthetic pathway, DHBPS and GTP cyclohydrolaseII (GCHII), EC 3.5.4.25,are fused together into the bifunctional enzyme encoded by Sp0176 gene of Streptococcus pneumoniae strain TIGR 4, DHBPS active site architecture, overview [Li 2013]
Variants in Streptococcus pneumoniae: D32A (site-directed mutagenesis, the mutant shows reduced activity compared to the wild-type enzyme) [Li 2013]; E163A (site-directed mutagenesis, the mutant shows reduced activity compared to the wild-type enzyme) [Li 2013]; E30A (site-directed mutagenesis, the mutant shows reduced activity compared to the wild-type enzyme) [Li 2013]; H125A (site-directed mutagenesis, the mutant shows reduced activity compared to the wild-type enzyme) [Li 2013]; H142A (site-directed mutagenesis, the mutant shows reduced activity compared to the wild-type enzyme) [Li 2013]; T143A (site-directed mutagenesis, the mutant shows reduced activity compared to the wild-type enzyme) [Li 2013]; T96A (site-directed mutagenesis, the mutant shows reduced activity compared to the wild-type enzyme) [Li 2013]
Subunits in Streptococcus pneumoniae: dimer (DHBPS exists as a homodimer in solution, and the active sites are located at the dimeric interface formed by charged residues from two monomers) [Li 2013]; the enzyme comprises one beta-sheet (five-stranded) and eight alpha-helices, adopting a three-layered alpha-beta-alpha sandwich fold [Li 2013]
Molecular weight in Streptococcus pneumoniae: 35350 Da (recombinant enzyme, gel filtration) [Li 2013]
pH optimum in Streptococcus pneumoniae: 7.5 (assay at) [Li 2013]
pH range in Streptococcus pneumoniae: 6-8 (narrow optimum, no activity below or above, profile overview) [Li 2013]
Temperature optimum in Streptococcus pneumoniae: 33 °C [Li 2013]
Temperature range in Streptococcus pneumoniae: 5-55 °C (activity range, profile overview. Highest activity at 33°C, while at 30°C and 37°C, the activity decreases sharply to approximately 15-30% of the activity at 33°C) [Li 2013]
Crystal structure in Streptococcus pneumoniae: purified recombinant His-tagged enzyme, hanging-drop vapor diffusion method, mixing of 0.001 ml of 5 mg/ml protein in 5 mM Tris-HCl, pH 8.0, and 50 mM NaCl, with 0.001 ml of reservoir solution containing ammonium sulfate 2.0 M and 0.1 M BisTris pH7.02, X-ray diffraction structure determination and analysis at 2.0 A resolution [Li 2013]
Cloning in Streptococcus pneumoniae: recombinant expression of wild-type andn mutant soluble His-tagged enzymes in Escherichia coli strain BL21(DE3) [Li 2013]
Purification in Streptococcus pneumoniae: recombinant wild-type and mutant soluble His-tagged enzymes from Escherichia coli strain BL21(DE3) by nickel affinity and anion exchange chromatography [Li 2013]
Names used in Streptococcus pneumoniae: DHBPS [Li 2013]; Sp0176 [Li 2013]

Protein in Vibrio cholerae serotype O1: ribB (Q9KKP2) [Islam 2015]
Reaction and mechanism in Vibrio cholerae serotype O1: D-ribulose 5-phosphate = formate + L-3,4-dihydroxybutan-2-one 4-phosphate (reaction mechanism, detailed overview) [Islam 2015]
Natural substrates and products in Vibrio cholerae serotype O1: D-ribulose 5-phosphate -> formate + L-3,4-dihydroxybutan-2-one 4-phosphate [Islam 2015]
Substrates and products in Vibrio cholerae serotype O1: substrate binding structures, overview [Islam 2015]
Metals and ions in Vibrio cholerae serotype O1: Mg2+ (required) [Islam 2015]; Zn2+ (required, binding structure analysis) [Islam 2015]
Inhibitors (-) in Vibrio cholerae serotype O1: 4-phospho-D-erythronohydroxamic acid (4PEH, structure analogue of D-ribulose 5-phosphate, competitive inhibitor, 4PEH inhibits the catalytic activity of DHBPS as it is unable to form a proposed intermediate that is crucial for DHBPS activity) [Islam 2015]
Ki in Vibrio cholerae serotype O1: 0.1 mM for 4-phospho-D-erythronohydroxamic acid (pH 7.5, 37°C, recombinant His-tagged wild-type enzyme) [Islam 2015]
Function in Vibrio cholerae serotype O1: DHBPS enzyme structure comparisons, active site architecture of enzyme vDHBPS [Islam 2015]; physiological function (enzyme 3,4-dihydroxy-2-butanone-4-phosphate synthase (DHBPS) catalyzes one of the two committed steps in the riboflavin pathway and converts D-ribulose 5-phosphate (Ru5P) to L-3,4-dihydroxy-2-butanone 4-phosphate and formate) [Islam 2015]
Variants in Vibrio cholerae serotype O1: E39A (site-directed mutagenesis, inactive mutant) [Islam 2015]; E41A (site-directed mutagenesis, the mutant is almost inactive) [Islam 2015]; F139A (site-directed mutagenesis, the mutant shows moderately reduced activity compared to the wild-type enzyme) [Islam 2015]; H154A (site-directed mutagenesis, inactive mutant) [Islam 2015]; M84A (site-directed mutagenesis, the mutant shows moderately reduced activity compared to the wild-type enzyme) [Islam 2015]; N89A (site-directed mutagenesis, the mutant shows unaltered activity compared to the wild-type enzyme) [Islam 2015]; R61A (site-directed mutagenesis, the mutant shows unaltered activity compared to the wild-type enzyme) [Islam 2015]; S64A (site-directed mutagenesis, the mutant shows highly reduced activity compared to the wild-type enzyme) [Islam 2015]; V98A (site-directed mutagenesis, the mutant shows slightly reduced activity compared to the wild-type enzyme) [Islam 2015]
Subunits in Vibrio cholerae serotype O1: dimer (the hydrophobic residues at the dimeric interface play a role in dimer formation, whereas some of the active site residues at the dimeric interface play a role in the catalytic activity of vDHBPS) [Islam 2015]; DHBPS enzyme structure comparisons [Islam 2015]
pH optimum in Vibrio cholerae serotype O1: 7.5 (assay at) [Islam 2015]
Temperature optimum in Vibrio cholerae serotype O1: 37 °C (assay at) [Islam 2015]
Crystal structure in Vibrio cholerae serotype O1: purified enzyme in apoform or in complex with inhibitor 4-phospho-D-erythronohydroxamic acid, or substrate and substrate plus metal ions, sitting drop vapor diffusion method, mixing of 0.001 ml of 20 mg/ml protein in 25 mM Tris-HCl, pH 8.0, with 0.01 ml crystallization solution, containing for the apo form enzyme 0.2 M Na2HPO4, pH 9.1, and 20% PEG 3350, for phosphate-bound enzyme 0.2 M NaH2PO4, pH 4.5 and 20% PEG 3350, the Ru5P and 4PEH complex crystals are obtained by mixing vDHBPS with 10 mM Ru5P or 4PEH and incubation for 30 min at 20°C, grown in 0.2 M Na2HPO4, pH 9.1 and 20% PEG3350, the enzyme-Ru5P-Zn2+ and enzyme-4PEH-Zn2+ complex crystals are obtained by soaking complex crystals in 100 mM ZnCl2 for 12 h at 20°C, X-ray diffraction structure determination and analysis at 1.96 A, 1.86 A, 1.59 A, and 2.04 A resolution, respectively, modelling [Islam 2015]
Cloning in Vibrio cholerae serotype O1: gene ribB, recombinant expression of His-tagged wild-type and mutant enzymes in Escherichia coli strain BL21(DE3) [Islam 2015]
Purification in Vibrio cholerae serotype O1: recombinant His-tagged wild-type and mutant enzymes from Escherichia coli strain BL21(DE3) by nickel affinity chromatography, dialysis, and gel filtration, followed by ultrafiltration [Islam 2015]
Names used in Vibrio cholerae serotype O1: 3,4-dihydroxy-2-butanone-4-phosphate synthase [Islam 2015]; DHBPS [Islam 2015]; ribB [Islam 2015]; vDHBPS [Islam 2015]; vribB [Islam 2015]

Protein in Arabidopsis thaliana: RIBA1 (P47924), RIBA2 (Q6NLQ7) (RIBA1 (P47924): isozyme AtRIBA1, gene At5g64300; RIBA2 (Q6NLQ7): isozyme AtRIBA2, gene At2g22450) [Hiltunen 2012]
Natural substrates and products in Arabidopsis thaliana: D-ribulose 5-phosphate -> formate + L-3,4-dihydroxybutan-2-one 4-phosphate [Hiltunen 2012]
Substrates and products in Arabidopsis thaliana: D-ribulose 5-phosphate -> formate + L-3,4-dihydroxybutan-2-one 4-phosphate (isozyme AtRIBA1) [Hiltunen 2012]; D-ribulose 5-phosphate -> formate + L-3,4-dihydroxybutan-2-one 4-phosphate (isozyme AtRIBA2) [Hiltunen 2012]
Metals and ions in Arabidopsis thaliana: Mg2+ (required) [Hiltunen 2012]
Function in Arabidopsis thaliana: evolution (angiosperms share a small RIBA gene family consisting of three members. The monofunctional, bipartite RIBA3 proteins AtRIBA2, and AtRIBA3, which have lost DHBPS activity, evolved early in tracheophyte evolution, phylogenetic analysis, overview. While AtRIBA2 is lacking GCHII activity, AtRIBA3 does not display DHBPS function) [Hiltunen 2012]; malfunction (bleaching leaf phenotype of RIBA1 deficient plants, overview. The bleaching phenotype of the seedlings is not counterbalanced by the simultaneous AtRIBA2 and AtRIBA3 expression) [Hiltunen 2012]; metabolism (the enzyme is involved in biosynthesis of riboflavin, overview. Riboflavin is the precursor for the synthesis of flavin mononucleotide (FMN) and flavin adenine dinucleotide (FAD), which are essential cofactors for numerous enzymes (e.g., dehydrogenases, oxidases, reductases)) [Hiltunen 2012]; in plants bifunctional RIBA enzymes comprise of N-terminal GTP cyclohydrolase II, GCHII, and C-terminal 3,4-dihydroxy-2-butanone-4-phosphate synthase, DHBPS [Hiltunen 2012]; physiological function (isozyme AtRIBA1 is required for pigmentation of the rosettes leaves) [Hiltunen 2012]
Localisation in Arabidopsis thaliana: chloroplast (isozyme AtRIBA1) [Hiltunen 2012]
Source tissue in Arabidopsis thaliana: bud [Hiltunen 2012]; flower [Hiltunen 2012]; leaf [Hiltunen 2012]; root [Hiltunen 2012]; shoot [Hiltunen 2012]; silique (green and yellow) [Hiltunen 2012]
Subunits in Arabidopsis thaliana: x * 42300, recombinant His-tagged N-terminally truncated AtRIBA2 [Hiltunen 2012]; x * 47600, recombinant His-tagged N-terminally truncated AtRIBA1 [Hiltunen 2012]; both isozymes AtRIBA2 and AtRIBA3 have amino acid exchanges in conserved peptides domains that are essential for the two enzymatic functions [Hiltunen 2012]
Molecular weight in Arabidopsis thaliana: 42300 Da (x * 42300, recombinant His-tagged N-terminally truncated AtRIBA2) [Hiltunen 2012]; 47600 Da (x * 47600, recombinant His-tagged N-terminally truncated AtRIBA1) [Hiltunen 2012]
pH optimum in Arabidopsis thaliana: 7.8 (assay at) [Hiltunen 2012]
Temperature optimum in Arabidopsis thaliana: 37 °C (assay at) [Hiltunen 2012]
Cloning in Arabidopsis thaliana: gene At2g22450, phylogenetic analysis, recombinant expression of His-tagged N-terminally truncated AtRIBA2 protein in Escherichia coli, recombinant expression fo GFP-tagged isozymes AtRIBA1, AtRIBA2, and AtRIBA3 in transgenic Nicotiana benthaminana chloroplasts using Agrobacterium tumefaciens pGV2260 transfection, isozymes AtRIBA2 and AtRIBA3 fail to sufficiently compensate for a lack of RIBA1 expression [Hiltunen 2012]; gene At5g64300, phylogenetic analysis , recombinant expression of His-tagged N-terminally truncated AtRIBA1 protein in Escherichia coli, recombinant expression of GFP-tagged isozymes AtRIBA1, AtRIBA2, and AtRIBA3 in transgenic Nicotiana benthaminana chloroplasts using Agrobacterium tumefaciens pGV2260 transfection, isozymes AtRIBA2 and AtRIBA3 fail to sufficiently compensate for a lack of RIBA1 expression [Hiltunen 2012]
Purification in Arabidopsis thaliana: recombinant His-tagged N-terminally truncated AtRIBA1 protein from Escherichia coli by nickel affinity chromatography [Hiltunen 2012]; recombinant His-tagged N-terminally truncated AtRIBA2 protein from Escherichia coli by nickel affinity chromatography [Hiltunen 2012]
Names used in Arabidopsis thaliana: AtRIBA1 [Hiltunen 2012]; AtRIBA2 [Hiltunen 2012]

Protein in Candida albicans: RIB3 (Q5A3V6) (wild-type enzyme; ATCC 10231D, orf 6.2440) [Echt 2004]; RIB3 (Q5A3V6) [Le Trong 2008]
Reaction and mechanism in Candida albicans: D-ribulose 5-phosphate = formate + L-3,4-dihydroxybutan-2-one 4-phosphate (reaction mechanism, the enzyme possesses an essential acidic active-site loop) [Echt 2004]
Natural substrates and products in Candida albicans: D-ribulose 5-phosphate -> formate + L-3,4-dihydroxy-2-butanone-4-phosphate (the enzyme is involved in riboflavin biosynthesis) [Echt 2004]; D-ribulose 5-phosphate -> formate + L-3,4-dihydroxybutan-2-one 4-phosphate [Le Trong 2008]
Substrates and products in Candida albicans: D-ribulose 5-phosphate -> formate + L-3,4-dihydroxy-2-butanone-4-phosphate [Echt 2004]
Metals and ions in Candida albicans: Ca2+ (not involved in catalysis, stabilize the enzyme) [Echt 2004]; Mg2+ (essential for activity) [Echt 2004]; Zn2+ (not involved in catalysis, stabilize the enzyme) [Echt 2004]
Specific activity in Candida albicans: 0.332 µmol/min/mg (purified recombinant enzyme) [Echt 2004]
Variants in Candida albicans: C59A (site-directed mutagenesis, the mutant shows 70% of wild-type enzyme activity) [Echt 2004]; D92A (site-directed mutagenesis, inactive mutant) [Echt 2004]; E166A (site-directed mutagenesis, inactive mutant) [Echt 2004]; Q181R/Q183R (site-directed mutagenesis, construction of a synthetic gene, derived from orf 6.2440, with nucleotide exchanges at positions 414, 426, 477, 480, and 581) [Echt 2004]; Y87A (site-directed mutagenesis, the mutant shows 2% of wild-type enzyme activity) [Echt 2004]
Subunits in Candida albicans: dimer (2 * 22530, mass spectrometry, 2 * 22658, full-length enzyme, sequence calculation) [Echt 2004]; the enzyme possesses an essential acidic active-site loop, active site structure, structure comparisons, overview [Echt 2004]
Molecular weight in Candida albicans: 22530 Da (2 * 22530, mass spectrometry, 2 * 22658, full-length enzyme, sequence calculation) [Echt 2004]; 22658 Da (2 * 22530, mass spectrometry, 2 * 22658, full-length enzyme, sequence calculation) [Echt 2004]; 41000 Da (recombinant enzyme, analytical ultracentrifugation, hydrodynamic studies) [Echt 2004]
pH optimum in Candida albicans: 7.5 (assay at) [Echt 2004]
Temperature optimum in Candida albicans: 37 °C (assay at) [Echt 2004]
Crystal structure in Candida albicans: purified recombinant apoenzyme in complex with the substrate ribulose 5-phosphate, sitting drop vapour diffusion method, 0.003 ml of 17-34 mg/ml protein in 50 mM Tris-HCl, pH 7.5, is mixed with 0.001 ml of reservoir solution containing 85 mM sodium citrate, pH 5.0, and 17% PEG 8000, with or without 5 mM EDTA, equilibration against 0.3 ml reservoir solution, 0.003 ml of the complex solution is mixed with 0.001 ml of 90 mM Mes/NaOH, pH 6.0, containing 18% PEG 8000, addition of 2 mM D-ribulose 5-phosphate, 20°C, X-ray diffraction structure determination and analysis at 1.6-1.7 A resolution, molecular replacement, modelling [Echt 2004]; reinterpretation of the space-group symmetry is reported for two crystal structures, PDB codes 1tks and 1tku [Le Trong 2008]
Cloning in Candida albicans: functional expression of the synthetic gene in Escherichia coli strains XL1-Blue and M15 [Echt 2004]
Purification in Candida albicans: recombinant enzyme, expressed from the synthetic gene in Escherichia coli, to homogeneity by hydrophobic interaction chromatography, ultrafiltration, and gel filtration [Echt 2004]
Application in Candida albicans: drug development (the enzyme is a potential anti-infective target in the pathogenic yeast) [Echt 2004]
Names used in Candida albicans: 3,4-dihydroxy-2-butanone 4-phosphate synthase [Echt 2004, Le Trong 2008]; DHBPS [Echt 2004, Le Trong 2008]

References:
[Steinbacher 2004] Steinbacher, S.; Schiffmann, S.; Bacher, A.; Fischer, M. Metal sites in 3,4-dihydroxy-2-butanone 4-phosphate synthase from Methanococcus jannaschii in complex with the substrate ribulose 5-phosphate (2004), Acta Crystallogr. Sect. D, 60, 1338-1340.
[Picollelli 2000] Picollelli, M.A.; Viitanen, P.V.; Jordan, D.B. Spectrophotometric determination of 3,4-dihydroxy-2-butanone-4-phosphate synthase activity (2000), Anal. Biochem., 287, 347-349.
[Richter 1999] Richter, G.; Kelly, M.; Krieger, C.; Yu, Y.; Bermel, W.; Karlsson, G.; Bacher, A.; Oschkinat, H. NMR studies on the 46-kDa dimeric protein, 3,4-dihydroxy-2-butanone 4-phosphate synthase, using 2H, 13C, and 15N-labelling (1999), Eur. J. Biochem., 261, 57-65.
[Fischer 2002] Fischer, M.; Romisch, W.; Schiffmann, S.; Kelly, M.; Oschkinat, H.; Steinbacher, S.; Huber, R.; Eisenreich, W.; Richter, G.; Bacher, A. Biosynthesis of riboflavin in archaea studies on the mechanism of 3,4-dihydroxy-2-butanone-4-phosphate synthase of Methanococcus jannaschii (2002), J. Biol. Chem., 277, 41410-41416.
[Steinbacher 2003] Steinbacher, S.; Schiffmann, S.; Richter, G.; Huber, R.; Bacher, A.; Fischer, M. Structure of 3,4-dihydroxy-2-butanone 4-phosphate synthase from Methanococcus jannaschii in complex with divalent metal ions and the substrate ribulose 5-phosphate: implications for the catalytic mechanism (2003), J. Biol. Chem., 278, 42256-42265.
[Echt 2004] Echt, S.; Bauer, S.; Steinbacher, S.; Huber, R.; Bacher, A.; Fischer, M. Potential anti-infective targets in pathogenic yeasts: structure and properties of 3,4-dihydroxy-2-butanone 4-phosphate synthase of Candida albicans (2004), J. Mol. Biol., 341, 1085-1096.
[Goetze 1998] Goetze, E.; Kis, K.; Eisenreich, W.; Yamauchi, N.; Kakinuma, K.; Bacher, A. Biosynthesis of riboflavin. Stereochemistry of the 3,4-dihydroxy-2-butanone 4-phosphate synthase reaction (1998), J. Org. Chem., 63, 6456-6457.
[Kelly 2001] Kelly, M.J.; Ball, L.J.; Krieger, C.; Yu, Y.; Fischer, M.; Schiffmann, S.; Schmieder, P.; Kuhne, R.; Bermel, W.; Bacher, A.; Richter, G.; Oschkinat, H. The NMR structure of the 47-kDa dimeric enzyme 3,4-dihydroxy-2-butanone-4-phosphate synthase and ligand binding studies reveal the location of the active site (2001), Proc. Natl. Acad. Sci. USA, 98, 13025-13030.
[Liao 2001] Liao, D.I.; Calabrese, J.C.; Wawrzak, Z.; Viitanen, P.V.; Jordan, D.B. Crystal structure of 3,4-dihydroxy-2-butanone 4-phosphate synthase of riboflavin biosynthesis (2001), Structure, 9, 11-18.
[Le Trong 2008] Le Trong, I.; Stenkamp, R.E. Alternative models for two crystal structures of Candida albicans 3,4-dihydroxy-2-butanone 4-phosphate synthase (2008), Acta Crystallogr. Sect. D, 64, 219-220.
[Isarankura-Na-Ayudhya 2009] Isarankura-Na-Ayudhya, P.; Isarankura-Na-Ayudhya, C.; Treeratanapaiboon, L.; Kasikun, K.; Thipkeaw, K.; Prachayasittikul, V. Proteomic profiling of Escherichia coli in response to heavy metals stress (2009), Eur. J. Sci. Res., 25, 679-688.
[Hiltunen 2012] Hiltunen, H.M.; Illarionov, B.; Hedtke, B.; Fischer, M.; Grimm, B. Arabidopsis RIBA proteins: two out of three isoforms have lost their bifunctional activity in riboflavin biosynthesis (2012), Int. J. Mol. Sci., 13, 14086-14105.
[Li 2013] Li, J.; Hua, Z.; Miao, L.; Jian, T.; Wei, Y.; Shasha, Z.; Shaocheng, Z.; Zhen, G.; Hongpeng, Z.; Ailong, H.; Deqiang, W. The crystal structure and biochemical properties of DHBPS from Streptococcus pneumoniae, a potential anti-infective target for Gram-positive bacteria (2013), Protein Expr. Purif., 91, 161-168.
[Xu 2015] Xu, Z.; Lin, Z.; Wang, Z.; Chen, T. Improvement of the riboflavin production by engineering the precursor biosynthesis pathways in Escherichia coli (2015), Chin. J. Chem. Engin., 23, 1834-1839 .
[Islam 2015] Islam, Z.; Kumar, A.; Singh, S.; Salmon, L.; Karthikeyan, S. Structural basis for competitive inhibition of 3,4-dihydroxy-2-butanone-4-phosphate synthase from Vibrio cholerae (2015), J. Biol. Chem., 290, 11293-11308 .